Organisms with evidence: Arabidopsis thaliana
Source: PlantCyc 17.0

Steps:
1. L-isoleucine + 2-oxoglutarate <=> L-glutamate + (3S)-3-methyl-2-oxopentanoate (EC 2.6.1.42)
   enzyme: branched-chain-amino-acid transaminase [Arabidopsis thaliana], encoded by Atbact-5 (AT5G65780); located in chloroplast; evidence: PMID 12068099. Note: Atbcat-2 (AT1G10070), Atbcat-3 (AT3G49680) and Atbcat-5 (AT5G65780) each encodes a chloroplast branched-chain amino acid aminotransferase. They can complement the yeast leu/iso-leu/val auxotrophy mutant. The location of the enzymes in chloroplast suggested their roles in branched-chain amino acid biosynthesis.
   enzyme: branched-chain amino acid aminotransferase [Arabidopsis thaliana], encoded by Atbcat-2 (AT1G10070); located in chloroplast; evidence: PMID 12068099. Note: Atbcat-2 (AT1G10070), Atbcat-3 (AT3G49680) and Atbcat-5 (AT5G65780) each encodes a chloroplast branched-chain amino acid aminotransferase. They can complement the yeast leu/iso-leu/val auxotrophy mutant. The location of the enzymes in chloroplast suggested their roles in branched-chain amino acid biosynthesis.
   enzyme: branched-chain amino acid aminotransferase [Arabidopsis thaliana], encoded by Atbcat-3 (AT3G49680); located in chloroplast; evidence: PMID 18162591, 12068099. Note: Atbcat-2 (AT1G10070), Atbcat-3 (AT3G49680) and Atbcat-5 (AT5G65780) each encodes a chloroplast branched-chain amino acid aminotransferase. They can complement the yeast leu/iso-leu/val auxotrophy mutant. The location of the enzymes in chloroplast suggested their roles in branched-chain amino acid biosynthesis.
   enzyme: branched-chain amino acid aminotransferase [Arabidopsis thaliana], encoded by Atbcat-1 (AT1G10060); located in mitochondrion; evidence: PMID 15821880, 12068099. Note: Atbcat-1 (AT1G10060) encodes a mitochondrial branched-chain amino acid aminotransferase. It can complement the yeast leu/iso-leu/val auxotrophy mutant. The location of the enzyme in mitochondria suggested its role in branched-chain amino acid degradation. In-vitro assay of purified recombinant Atbcat-1 indicated the enzyme is capable degrade all three branched-chain amino acids. It has highest substrate affinity towards isoleucine, followed by leucine then valine.
2. (3S)-3-methyl-2-oxopentanoate + NAD+ + coenzyme A <=> (2S)-2-methylbutanoyl-CoA + NADH + CO2 (EC 1.2.1.25)
   enzyme: branched-chain keto-acid dehydrogenase complex [Arabidopsis thaliana], encoded by BCE2 (AT3G06850); located in mitochondrion; evidence: PMID 14764908, 10681595. Note: Like other keto-acid dehydrogenase complexes such as the pyruvate dehydrogenase complex and the alpha-ketoglutarate dehydrogenase complex, the branched-chain keto-acid dehydrogenase complex has three components, E1 (alpha-keto acid dehydrogenase which catalyzes the decarboxylation of alpha-keto acids), E2 (lipoic acid-containing acyltransferase which esterifies aldehydes to CoA), and E3 (lipoamide dehydrogenase which reduces NAD+ to NADH). The E1 subunit is further composed of E1 α and E1 β subunits. The Arabidopsis BCKDC E2 subunit has been detected in isolated mitochondria. It appears as a 50 kDa protein. The enzyme activity was detected with alpha-keto acids derived from all three branched-chain amino acids. cDNAs encoding the E1 β and E2 subunits were isolated. Southern blot indicated the Arabidopsis genome contains two copies of the E1 β gene and a single copy of the E2 gene. Both E1 β and E2 expression are induced by dark treatment and sugar starvation.
3. (2S)-2-methylbutanoyl-CoA + an oxidized electron-transfer flavoprotein + H+ <=> (E)-2-methylcrotonoyl-CoA + a reduced electron-transfer flavoprotein (EC 1.3.8.5)
   no enzyme is linked to this step in the database
4. (E)-2-methylcrotonoyl-CoA + H2O <=> (2S,3S)-3-hydroxy-2-methylbutanoyl-CoA (EC 4.2.1.150)
   no enzyme is linked to this step in the database
5. NAD+ + (2S,3S)-3-hydroxy-2-methylbutanoyl-CoA <=> H+ + NADH + 2-methylacetoacetyl-CoA (EC 1.1.1.178)
   no enzyme is linked to this step in the database
6. 2-methylacetoacetyl-CoA + coenzyme A <=> propanoyl-CoA + acetyl-CoA (EC 2.3.1.16)
   no enzyme is linked to this step in the database

Genes (5): Atbact-5, Atbcat-2, Atbcat-3, Atbcat-1, BCE2

Pathway name: L-isoleucine degradation I

Identifier: ILEUDEG-PWY
Pathway class: L-isoleucine Degradation
References: PMID 14764908, 15821880, 12068099, 10681595, 16666252

Summary:
In plants the branched-chain amino acids, leucine, isoleucine and valine, can be broken down. The end products of the catabolic pathways, acetyl-CoA, propionyl-CoA and acetoacetate, enter the TCA cycle to generate energy. The branched-chain amino acids promote their own degradations, but only during seed germination, senescence, or under sugar starvation. It suggests the degradation pathways provide alternative carbon sources for the plant during severe conditions. In addition, the branched-chain amino acids and their derived alpha-keto acids are cytotoxic. Thus the degradation pathways may be an important detoxification mechanism to prevent their build-up. Degradation of the three branched-chain amino acids shares the same enzymes for the initial steps. All the Arabidopsis enzymes for leucine degradation have been detected in mitochondria [PMID 14764908], suggesting a mitochondrial location of the pathway. A few later step enzymes for isoleucine and valine degradation were not detected in this organelle. Rather, they were found in peroxisomes. It is possible that the degradation of isoleucine and valine spans mitochondria and peroxisomes in Arabidopsis [PMID 14764908]. In some other plants including mung bean and sunflower, isolated peroxisomes can convert labeled branched-chain amino acids to propionyl- and acetyl-CoAs. It indicates peroxisomes could be the sole location of branched-chain amino acid degradation pathways in certain species [PMID 16666252, 16667190].
